Curated chemical-gene interactions, Comparative Toxicogenomics Database
Organism: Macaca mulatta

Effects on cell and tissue processes:
- 3-(2-hydroxy-4-(1,1-dimethylheptyl)phenyl)-4-(3-hydroxypropyl)cyclohexanol inhibits the reaction [[Fentanyl results in increased associative learning] which results in increased susceptibility to the compound] (PMID 27184925)
- Dronabinol inhibits the reaction [[Fentanyl results in increased associative learning] which results in increased susceptibility to the compound] (PMID 27184925)
- [Fentanyl results in increased associative learning] which results in increased susceptibility to the compound (PMID 27184925)
- Naltrexone inhibits the reaction [[Fentanyl results in increased associative learning] which results in increased susceptibility to the compound] (PMID 27184925)
- [3-(2-hydroxy-4-(1,1-dimethylheptyl)phenyl)-4-(3-hydroxypropyl)cyclohexanol results in increased negative regulation of response to drug] which results in decreased susceptibility to the compound (PMID 27184925)
- [Dronabinol results in increased negative regulation of response to drug] which results in decreased susceptibility to the compound (PMID 27184925)
- [Naltrexone results in increased negative regulation of response to drug] which results in decreased susceptibility to the compound (PMID 27184925)

Compound: Nalbuphine (MeSH D009266)
